IFN-γ

Ligands:
Approved drug: emapalumab (antibody, binding, selective; pKd 9.1; human)
fontolizumab (antibody, binding, selective; human)